MNXR176915: RXN-6549.c

Reaction: gibberellin A14 + NADP(+) + H2O = gibberellin A14 aldehyde + O2 + NADPH
Mass and charge balanced.
Compounds:
- gibberellin A14 (MNXM3604; chebi:143961), C20H26O5, charge -2, SMILES C=C1C[C@]23C[C@H]1CC[C@H]2[C@]1(C)CC[C@H](O)[C@@](C)(C(=O)[O-])[C@H]1[C@@H]3C(=O)[O-]
- NADP(+) (MNXM5; chebi:58349), C21H25N7O17P3, charge -3, SMILES NC(=O)C1=CC=C[N+]([C@@H]2O[C@H](COP(=O)([O-])OP(=O)([O-])OC[C@H]3O[C@@H](N4C=NC5=C4N=CN=C5N)[C@H](OP(=O)([O-])[O-])[C@@H]3O)[C@@H](O)[C@H]2O)=C1
- H2O (WATER; mnx:WATER), H2O, charge 0, SMILES [H]O[H]
- gibberellin A14 aldehyde (MNXM5767; chebi:143960), C20H27O4, charge -1, SMILES C=C1C[C@]23C[C@H]1CC[C@H]2[C@]1(C)CC[C@H](O)[C@@](C)(C(=O)[O-])[C@H]1[C@@H]3C=O
- O2 (MNXM735438; chebi:15379), O2, charge 0, SMILES O=O
- NADPH (MNXM738702; chebi:57783), C21H26N7O17P3, charge -4, SMILES NC(=O)C1=CN([C@@H]2O[C@H](COP(=O)([O-])OP(=O)([O-])OC[C@H]3O[C@@H](N4C=NC5=C4N=CN=C5N)[C@H](OP(=O)([O-])[O-])[C@@H]3O)[C@@H](O)[C@H]2O)C=CC1
EC numbers: 1.14.11.-

The same reaction in each source database:
- ModelSEED rxn24175 (RXN-6549.c): NADPH + O2 + Gibberellin A14 aldehyde = H2O + NADP + Gibberellin A14
